Network analysis of differentially expressed genes
Indoxyl Sulfate Induces Apoptosis through Oxidative Stress and Mitogen-Activated Protein Kinase Signaling Pathway Inhibition in Human Astrocytes. Yi-Ting Lin, et al. J Clin Med. 2019 Feb;8(2):191. PMC6406290, F6

Network analysis of differentially expressed genes. Central gene identification according to IPA core analysis. ERK is the central gene in the interaction network.

Text mining of the figure suggests these Homo sapiens genes: MMP1, TSPYL2, KRT17, RAPGEF2
Text mining of the figure suggests these Mus musculus genes: 20S, Saa, Tspyl2, Krt17, Rapgef2
